Regulated entity: RXFP2
Type: protein
Organism: Homo sapiens
Identifier: Q8WXD0
Protein name: Relaxin receptor 2

Curated causal relations that act on it:
- RLN2 (Prorelaxin H2) up-regulates RXFP2 by binding.
  Evidence (PMID 11809971; Homo sapiens, brain): Lgr7 and lgr8, are capable of mediating the action of relaxin through an adenosine 3',5'-monophosphate (camp)-dependent pathway.